Peptidoglycan biosynthesis in Fusobacterium nucleatum subsp. nucleatum (strain ATCC 25586 / DSM 15643 / BCRC 10681 / CIP 101130 / JCM 8532 / KCTC 2640 / LMG 13131 / VPI 4355)

Class: Cell wall biogenesis

Member: D-alanine--D-alanine ligase, gene ddl (FN1454), UniProt Q8RDQ4, EC 6.3.2.4
  2 D-alanine + ATP = D-alanyl-D-alanine + ADP + phosphate + H(+) [RHEA:11224]
  Cofactors: Mg(2+), Mn(2+)
  Location: Cytoplasm
  Function: Cell wall formation.
  Evidence for the pathway: by sequence model
Member: Phospho-N-acetylmuramoyl-pentapeptide-transferase, gene mraY (FN1459), UniProt Q8RDQ0, EC 2.7.8.13
  UDP-N-acetyl-alpha-D-muramoyl-L-alanyl-gamma-D-glutamyl-meso-2,6-diaminopimeloyl-D-alanyl-D-alanine + di-trans,octa-cis-undecaprenyl phosphate = di-trans,octa-cis-undecaprenyl diphospho-N-acetyl-alpha-D-muramoyl-L-alanyl-D-glutamyl-meso-2,6-diaminopimeloyl-D-alanyl-D-alanine + UMP [RHEA:28386]
  Cofactors: Mg(2+)
  Location: Cell inner membrane; Multi-pass membrane protein
  Evidence for the pathway: by sequence model
Member: UDP-N-acetylglucosamine 1-carboxyvinyltransferase, gene murA (FN1520), UniProt Q8RIQ1, EC 2.5.1.7
  phosphoenolpyruvate + UDP-N-acetyl-alpha-D-glucosamine = UDP-N-acetyl-3-O-(1-carboxyvinyl)-alpha-D-glucosamine + phosphate [RHEA:18681]
  Location: Cytoplasm
  Function: Cell wall formation. Adds enolpyruvyl to UDP-N-acetylglucosamine.
  Evidence for the pathway: by sequence model
Member: UDP-N-acetylenolpyruvoylglucosamine reductase, gene murB (FN1455), UniProt Q8RDQ3, EC 1.3.1.98
  UDP-N-acetyl-alpha-D-muramate + NADP(+) = UDP-N-acetyl-3-O-(1-carboxyvinyl)-alpha-D-glucosamine + NADPH + H(+) [RHEA:12248]
  Cofactors: FAD
  Location: Cytoplasm
  Evidence for the pathway: by sequence model
Member: UDP-N-acetylmuramate--L-alanine ligase, gene murC (FN1456), UniProt Q8RDQ2, EC 6.3.2.8
  UDP-N-acetyl-alpha-D-muramate + L-alanine + ATP = UDP-N-acetyl-alpha-D-muramoyl-L-alanine + ADP + phosphate + H(+) [RHEA:23372]
  Location: Cytoplasm
  Evidence for the pathway: by sequence model
Member: UDP-N-acetylmuramoylalanine--D-glutamate ligase, gene murD (FN1458), UniProt Q8RDQ1, EC 6.3.2.9
  UDP-N-acetyl-alpha-D-muramoyl-L-alanine + D-glutamate + ATP = UDP-N-acetyl-alpha-D-muramoyl-L-alanyl-D-glutamate + ADP + phosphate + H(+) [RHEA:16429]
  Location: Cytoplasm
  Evidence for the pathway: by sequence model
Member: UDP-N-acetylmuramoyl-L-alanyl-D-glutamate--2,6-diaminopimelate ligase, gene murE (FN1225), UniProt Q8R635, EC 6.3.2.13
  UDP-N-acetyl-alpha-D-muramoyl-L-alanyl-D-glutamate + meso-2,6-diaminopimelate + ATP = UDP-N-acetyl-alpha-D-muramoyl-L-alanyl-gamma-D-glutamyl-meso-2,6-diaminopimelate + ADP + phosphate + H(+) [RHEA:23676]
  Cofactors: Mg(2+)
  Location: Cytoplasm
  Evidence for the pathway: by sequence model
Member: UDP-N-acetylglucosamine--N-acetylmuramyl-(pentapeptide) pyrophosphoryl-undecaprenol N-acetylglucosamine transferase, gene murG (FN1457), UniProt Q8R5N5, EC 2.4.1.227
  di-trans,octa-cis-undecaprenyl diphospho-N-acetyl-alpha-D-muramoyl-L-alanyl-D-glutamyl-meso-2,6-diaminopimeloyl-D-alanyl-D-alanine + UDP-N-acetyl-alpha-D-glucosamine = di-trans,octa-cis-undecaprenyl diphospho-[N-acetyl-alpha-D-glucosaminyl-(1->4)]-N-acetyl-alpha-D-muramoyl-L-alanyl-D-glutamyl-meso-2,6-diaminopimeloyl-D-alanyl-D-alanine + UDP + H(+) [RHEA:31227]
  Location: Cell inner membrane; Peripheral membrane protein; Cytoplasmic side
  Evidence for the pathway: by sequence model
Member: Glutamate racemase, gene murI (FN1161), UniProt Q8REE6, EC 5.1.1.3
  L-glutamate = D-glutamate [RHEA:12813]
  Evidence for the pathway: by sequence model
